ARHGEF18 (Rho/Rac guanine nucleotide exchange factor (GEF) 18)
Signalling relations curated in SPIKE. Organism: Homo sapiens.

- Member of: ARHGEFs (family)
- Downstream: ARHGEF18 activates (+) RHOA [Tanegashima 2008, PMID 18256687] [Tsuji 2010, PMID 20810787]
- Interacts with: DVL1 [PMID 18256687, 20810787]; DRAP1 (IP) [PMID 16713569]